Pathway: riboflavin biosynthesis
Organism: Brucella suis biovar 1 (strain 1330)

Class: Cofactor biosynthesis

Sub-pathway: riboflavin from 2-hydroxy-3-oxobutyl phosphate and 5-amino-6-(D-ribitylamino)uracil
Step 1 of 2: 6,7-dimethyl-8-ribityllumazine synthase 1, gene ribH1 (BR0769), UniProt Q8G1E8, EC 2.5.1.78
  (2S)-2-hydroxy-3-oxobutyl phosphate + 5-amino-6-(D-ribitylamino)uracil = 6,7-dimethyl-8-(1-D-ribityl)lumazine + phosphate + 2 H2O + H(+) [RHEA:26152]
  Function: Catalyzes the formation of 6,7-dimethyl-8-ribityllumazine by condensation of 5-amino-6-(D-ribitylamino)uracil with 3,4-dihydroxy-2-butanone 4-phosphate. This is the penultimate step in the biosynthesis of riboflavin.
  Evidence for the pathway: by sequence model
Step 1 of 2: 6,7-dimethyl-8-ribityllumazine synthase 2, gene ribH2 (BRA0695), UniProt P61713, EC 2.5.1.78
  (2S)-2-hydroxy-3-oxobutyl phosphate + 5-amino-6-(D-ribitylamino)uracil = 6,7-dimethyl-8-(1-D-ribityl)lumazine + phosphate + 2 H2O + H(+) [RHEA:26152]
  Evidence for the pathway: by sequence model
